3-deoxyglucosone (cpd40095) in ModelSEED biochemistry

formula C6H10O5, charge 0; SMILES O=CC(=O)C[C@H](O)[C@H](O)CO; InChIKey ZGCHLOWZNKRZSN-NTSWFWBYSA-N

Synonyms: 3-Deoxy-D-glucosone; 3-deoxy-2-ketoglucose; 3-deoxy-D-erythro-hexos-2-ulose; 3-deoxy-D-erythro-hexosulose; 3-deoxy-D-fructose; 3-deoxy-erythro-hexos-2-ulose

ChEBI 60777

Formed in:
- H2O + N(6)-(3-O-phospho-D-psicosyl)-L-lysyl-[protein] <=> Phosphate + 3-deoxyglucosone + L-lysyl-[protein] (rxn49253)
- NADP + 3-deoxyfructose <=> NADPH + H+ + 3-deoxyglucosone (rxn54522)
- H2O + N(6)-(3-O-phospho-D-fructosyl)-L-lysyl-[protein] <=> Phosphate + 3-deoxyglucosone + L-lysyl-[protein] (rxn54741)
Consumed in:
- H2O + NAD + 3-deoxyglucosone <=> NADH + 2 H+ + 2-keto-3-deoxygluconate (rxn56271)